EC 2.3.1.97: glycylpeptide N-tetradecanoyltransferase (BRENDA) (part 1 of 8)
Synonyms: CaNMT, cell division control protein 72, dipeptide N-myristoyltransferase 2, glycylpeptide N-tetradecanoyltransferase, glycylpeptide N-tetradecanoyltransferase 1, glycylpeptide N-tetradecanoyltransferase 2, HsNMT1, HsNMT2, LmNMT, More, myristoyl-CoA-protein N-myristoyltransferase, myristoyl-CoA: protein N-myristoyltransferase, myristoyl-CoA:protein N-myristoyltransferase, myristoyl-CoA:protein N-myristoyltransferase 1, myristoyl-CoA:protein N-myristoyltransferase 2, myristoyl-CoA:protein N-myristoyltransferase type 2, myristoyl-CoA:protein N-myristoyltransferases, myristoyl-coenzyme A:protein N-myristoyl transferase, myristoyl-coenzyme A:protein N-myristoyltransferase, myristoylating enzymes, myristoyltransferase, myristoyltransferase type 1, myristoyltransferase, protein N-, N-myristoyl transferase, N-myristoyltransferase, N-myristoyltransferase 1, N-myristoyltransferase 2, NMT, NMT 1, NMT 2, NMT-1, NMT-2, NMT1, Nmt1p, NMT2, peptide N-myristoyltransferase, peptide N-myristoyltransferase 1, peptide N-myristoyltransferase 2, protein N-myristoyltransferase, PVX_085815, TbNMT, type I N-myristoyltransferase, type II N-myristoyltransferase

Protein in Homo sapiens: studied in [Duronio 1992, Raju 1996, McIlhinney 1996, Young 1997, Raju 1998c, Pasha 2002, Selvakumar 2004, Hill 2005, Ma 2003, Selvakumar 2005, Breuer 2006, Selvakumar 2006b, Ohta 2015, Flamm 2016, Perinpanayagam 2013, Garcia 2020]; NMT2 (O60551), NMT1 (P30419) (NMT2 (O60551): isoform NMT-2; NMT1 (P30419): isoform NMT-1) [Giang 1998]; 2 different splice variants [McIlhinney 1998]; NMT1 (P30419) [Yamazaki 2005, Selvakumar 2006a, Olaleye 2014, Kumar 2015, Dian 2020, Corbic Ramljak 2018]; NMT2 (O60551) [Selvakumar 2007a, Soupene 2016]; NMT2 (O60551), NMT1 (P30419) [Ducker 2005, Lu 2005, Selvakumar 2007b]; NMT2 (O60551), NMT1 (P30419) (NMT2 (O60551): isozyme NMT2; isozyme NMT2; NMT1 (P30419): isozyme NMT1; isozyme NMT1) [Seaton 2008]; isozyme NMT1 [Shrivastav 2008]; isozymes NMT1 and NMT2 [Lakshmikuttyamma 2008, Goncalves 2012a, Kumar 2011]; isozyme NMT-1 [Morgan 2011, Brand 2012]; NMT2 (O60551), NMT1 (P30419) (NMT2 (O60551): NMT isoform HsNMT2; NMT isoform HsNMT2; NMT1 (P30419): NMT isoform HsNMT1; NMT isoform HsNMT1) [Bell 2012]; NMT2 (O60551), NMT1 (P30419) (NMT2 (O60551): isoform NMT2; NMT1 (P30419): isoform NMT1) [Goncalves 2017]; NMT1 (P30419) (isoform NMT1) [Jacquier 2018]
Reaction and mechanism in Homo sapiens: tetradecanoyl-CoA + an N-terminal-glycyl-[protein] = CoA + an N-terminal-N-tetradecanoylglycyl-[protein] (Glu290, Val-291 and His293 within conserved region EEVEH, are essential for catalysis) [Raju 1998c]; tetradecanoyl-CoA + an N-terminal-glycyl-[protein] = CoA + an N-terminal-N-tetradecanoylglycyl-[protein] (N-myristoylation follows an ordered bi bi reaction mechanism in which myristoyl-CoA first binds to the NMT molecule inducing a conformational change and thus allowing for substrate binding followed by a direct nucleophilic addition-elimination reaction and the sequential release of CoA and the myristoyl-peptide) [Kumar 2011]
Natural substrates and products in Homo sapiens: myristoyl-CoA + glycylpeptide -> N-myristoylglycylpeptide + CoA (the enzyme plays a major role in the process of myristoylation of oncoproteins including the c-src family) [Selvakumar 2004]; myristoyl-CoA + HBV preS1 -> ? + CoA (N-myristoylation of HBV preS1 is essential for viral infectivity. HBV preS1 is a fusion protein of hepatitis B virus preS1 with the native-type N-terminus and a His6-Tag fused to C-terminus) [Ma 2003]; ablating NMT1 is more effective in inhibiting tumor growth than is ablation of NMT2 [Ducker 2005]; NMT1 is critical for tumor cell proliferation. Ablating NMT1 is more effective in inhibiting tumor growth than is ablation of NMT2 [Ducker 2005]; myristoyl-CoA + glycylpeptide -> N-myristoylglycylpeptide + CoA (N-myristoylation is a process of covalent irreversible protein modification that promotes association of proteins with membranes) [Lu 2005]; tetradecanoyl-CoA + glycyl-HIV1 Gag protein N-terminal peptide -> CoA + N-tetradecanoyl-glycyl-HIV1 Gag protein N-terminal peptide [Seaton 2008]; tetradecanoyl-CoA + glycyl-HIV1 Nef protein N-terminal peptide -> CoA + N-tetradecanoyl-glycyl-HIV1 Nef protein N-terminal peptide [Seaton 2008]; isozyme NMT1 catalyzes myristoylation of various proteins crucial in signal transduction, cellular transformation, and oncogenesis [Shrivastav 2008]; tetradecanoyl-CoA + glycyl-pp60c-Src -> CoA + N-tetradecanoyl-glycyl-pp60c-Src (i.e. myristoyl-CoA) [Shrivastav 2008]; strong interaction of NMT2 with caspase-3 with a probable major role in the cellular regulation of NMT2, caspase-3 interaction with NMT2 is stronger than with NMT1. The cellular regulation of NMT1 and NMT2 is mediated by two different signaling molecules, m-calpain and caspase, respectively, overview. Protein-protein interaction of NMT forms and p53 [Lakshmikuttyamma 2008]; tetradecanoyl-CoA + glycyl-pp60c-Src -> CoA + N-tetradecanoyl-glycyl-pp60c-Src [Lakshmikuttyamma 2008]; tetradecanoyl-CoA + glycylpeptide -> CoA + N-tetradecanoylglycylpeptide (posttranslational transfer of a C14 saturated fatty acid (myristic acid) from myristoyl-CoA to the N-terminal glycine residue of target proteins) [Goncalves 2012a]; tetradecanoyl-CoA + glycylpeptide -> CoA + N-tetradecanoylglycylpeptide (covalent attachment of the myristoyl group, generally to the N-terminal glycine residue of proteins. N-myristoylation occurs absolutely on an exposed N-terminal glycine and on a general consesus motif of GXXXS/T, where X is any amino acid) [Kumar 2011]
Substrates and products in Homo sapiens: myristoyl-CoA + glycylpeptide -> N-myristoylglycylpeptide + CoA [Duronio 1992, McIlhinney 1996, Young 1997, Giang 1998, Raju 1998c, McIlhinney 1998]; myristoyl-CoA + cAMP-dependent protein kinase-derived peptide -> N-myristoylated cAMP-dependent protein kinase-derived peptide + CoA [Raju 1996, Giang 1998]; myristoyl-CoA + Gly-Ser-Ser-Lys-Ser-Lys-Pro-Lys-Arg -> N-myristoyl-Gly-Ser-Ser-Lys-Ser-Lys-Pro-Lys-Arg + CoA (pp60src-derived peptide) [Raju 1996, Pasha 2002]; myristoyl-CoA + glycylpeptide -> N-myristoylglycylpeptide + CoA (specific for Gly at N-terminus) [Raju 1996]; myristoyl-CoA + p60src-derived peptide -> N-myristoylated p60src-derived peptide + CoA (hexadecapeptide from N-terminus) [McIlhinney 1996]; myristoyl-CoA + p60src-derived peptide -> N-myristoylated p60src-derived peptide + CoA [Young 1997]; myristoyl-CoA + Gly-Asn-Ala-Ala-Ala-Ala-Arg-Arg -> N-myristoyl-Gly-Asn-Ala-Ala-Ala-Ala-Arg-Arg + CoA (cAMP-dependent protein kinase-derived peptide) [Giang 1998]; myristoyl-CoA + p60src-derived peptide -> N-myristoylated p60src-derived peptide + CoA (decapeptide, best substrate) [Giang 1998]; myristoyl-CoA + tumor necrosis factor-derived peptide -> N-myristoylated tumor necrosis factor-derived peptide + CoA [Giang 1998]; myristoyl-CoA + cAMP-dependent protein kinase-derived peptide -> N-myristoylated cAMP-dependent protein kinase-derived peptide + CoA (i.e. Gly-Asn-Ala-Ala-Ala-Ala-Lys-Lys-Arg-Arg) [Pasha 2002]; myristoyl-CoA + Gly-Ala-Gln-Phe-Ser-Lys-Thr-Ala-Arg-Arg -> N-myristoyl-Gly-Ala-Gln-Phe-Ser-Lys-Thr-Ala-Arg-Arg-derived peptide + CoA (i.e. myristolated alanine-rich C-kinase substrate MARCKS) [Pasha 2002]; myristoyl-CoA + M2 gene segment of reovirus type 3-derived peptide -> N-myristoylated M2 gene segment of reovirus type 3-derived peptide + CoA (i.e. Gly-Asn-Ala-Ser-Ser-Ile-Lys-Lys-Lys) [Pasha 2002]; myristoyl-CoA + Nef -> ? + CoA (Nef forms a stable complex specifically with N-myristoyltransferase isoform 1. The association requires an Nterminal region of Nef containing an intact myristoylation signal and represents a transient intermediate of the myristoylation reaction) [Hill 2005]; myristoyl-CoA + HBV preS1-HT -> ? + CoA (fusion protein of hepatitis B virus preS1 with the native-type N-terminus and a His6-Tag fused to C-terminus) [Ma 2003]; myristoyl-CoA + HIV-1 Nef protein -> ? (myristoylation results in conformational changes in HIV-1 Nef) [Breuer 2006]; myristoyl-CoA + GNAASARR -> ? [Yamazaki 2005]
Substrates and products in Homo sapiens: myristoyl-CoA + glycylpeptide -> N-myristoylglycylpeptide + CoA (cross talk between enzyme and protein substrate) [Selvakumar 2006a]; N-myristoyltransferase isozymes exhibit differential specificity for human immunodeficiency virus type 1 Gag and Nef, overview [Seaton 2008]; myristoyl-CoA + HIV1 Gag protein N-terminal peptide -> N-myristoyl-HIV1 Gag protein N-terminal peptide + CoA [Seaton 2008]; myristoyl-CoA + HIV1 Nef protein N-terminal peptide -> N-myristoyl-HIV1 Nef protein N-terminal peptide + CoA [Seaton 2008]; tetradecanoyl-CoA + glycyl-HIV1 Gag protein N-terminal peptide -> CoA + N-tetradecanoyl-glycyl-HIV1 Gag protein N-terminal peptide (i.e. myristoyl-CoA) [Seaton 2008]; tetradecanoyl-CoA + glycyl-HIV1 Nef protein N-terminal peptide -> CoA + N-tetradecanoyl-glycyl-HIV1 Nef protein N-terminal peptide (i.e. myristoyl-CoA, NMT2 has approximately 5fold higher catalytic efficiency for the myristoylation of Nef than NMT1) [Seaton 2008]; tetradecanoyl-CoA + glycyl-pp60c-Src -> CoA + N-tetradecanoyl-glycyl-pp60c-Src (i.e. myristoyl-CoA) [Lakshmikuttyamma 2008]; development of a robust sensitive fluorescence-based assay method to study the enzymatic activity of NMT1 and NMT2 based on detection of CoA by 7-diethylamino-3-(4-maleimido-phenyl)-4-methylcoumarin, overview [Goncalves 2012a]; myristoyl-CoA + peptide Hs pp60src(2-9) -> CoA + N-myristoyl-peptideHs pp60src(2-9) [Goncalves 2012a]; tetradecanoyl-CoA + glycylpeptide -> CoA + N-tetradecanoylglycylpeptide (transfer of a C14 saturated fatty acid (myristic acid) from myristoyl-CoA to the N-terminal glycine residue of target proteins) [Goncalves 2012a]; myristoyl-CoA + Nef protein -> CoA + N-myristoyl-Nef protein (HIV-1 accessory protein Nef, usage of C-terminally 6xHis-tagged Nef SF2) [Morgan 2011]; tetradecanoyl-CoA + glycylpeptide -> CoA + N-tetradecanoylglycylpeptide [Kumar 2011]; myristoyl-CoA + peptide CAP5.5 -> CoA + N-myristoyl-peptide CAP5.5 (N-myristoylation of the synthetic peptide CAP5.5, derived from the N-terminus of the Trypanosoma brucei CAP5.5 protein) [Brand 2012]; N-myristoylation of the synthetic peptide CAP5.5, derived from the N-terminus of the Trypanosoma brucei CAP5.5 protein, with myristoyl-CoA [Bell 2012]; lauroyl-CoA + brain acid soluble protein 1 -> N-lauroyl-brain acid soluble protein 1 + CoA (product: N-laurylation of recombinant proteins in Escherichia coli may occur in minimal media) [Flamm 2016]; lauroyl-CoA + c-Src -> N-lauroyl-c-Src + CoA (N-terminal region of c-Src, residues 1-185; product: N-laurylation of recombinant proteins in Escherichia coli may occur in minimal media) [Flamm 2016]
Substrates and products in Homo sapiens: myristoyl-CoA + brain acid soluble protein 1 -> N-myristoyl-brain acid soluble protein 1 + CoA [Flamm 2016]; myristoyl-CoA + c-Src -> N-myristoyl-c-Src + CoA (N-terminal region of c-Src, residues 1-185) [Flamm 2016]; myristoyl-CoA + HIV-1 negative regulatory factor -> N-myristoyl-HIV-1 negative regulatory factor + CoA [Kumar 2015]; NMT acts both as N-terminal lysine and glycine myristoyltransferase [Dian 2020]; myristoyl-CoA + Gly-Cys-Ser-Val-Ser-Lys-Lys-Lys -> CoA + N-myristoyl-Gly-Cys-Ser-Val-Ser-Lys-Lys-Lys [Dian 2020]
Activators (+) in Homo sapiens: acetonitrile (2.5fold activation at 5% v/v) [Raju 1996]; ethanol (5fold activation at 10% v/v) [Raju 1996]; SDS (3.2fold activation at 1.73 mM) [Raju 1996]; Tris (activates about 2.5fold at 225 mM compared to 40 mM) [Raju 1996]; L-histidine (activation in a concentration dependent manner) [Raju 1998c]; dimethyl ammonium chloride (6.5fold increase in activity with Gly-Ser-Ser-Lys-Ser-Lys-Pro-Lys-Arg as substrate, 2.5fold increase with Gly-Asn-Ala-Ala-Ala-Ala-Lys-Lys-Arg-Arg) [Pasha 2002]; Dimethylsulfoxide (activation mechanism) [Pasha 2002]; Dimethylsulfoxide (8.5fold increase in activity with Gly-Ala-Gln-Phe-Ser-Lys-Thr-Ala-Arg-Arg, 10fold with Gly-Ser-Ser-Lys-Ser-Lys-Pro-Lys-Arg and 7fold increase with Gly-Asn-Ala-Ser-Ser-Ile-Lys-Lys-Lys) [Pasha 2002]; Dimethylsulfoxide (activation requires a serine in the peptide substrate) [Pasha 2002]
Inhibitors (-) in Homo sapiens: factor NIP71 (bovine brain inhibitor protein; strong inhibition in a concentration dependent manner, noncompetitive) [Raju 1996]; histamine (noncompetitive) [Raju 1998c]; L-histidinol (noncompetitive, reversible by L-histidine) [Raju 1998c]; inhibition mechanism [Raju 1998c]; N-myristoyltransferase inhibitor protein 71 [Selvakumar 2004]; 2-[(2-methylpropanoyl)amino]-N-[2-[(naphthalen-2-ylmethyl)amino]ethyl]-1,3-benzothiazole-6-carboxamide (14% inhibition at 0.01 mM) [Yamazaki 2005]; 2-[(cyclobutylcarbonyl)amino]-N-[2-[(naphthalen-2-ylmethyl)amino]ethyl]-1,3-benzothiazole-6-carboxamide (22% inhibition at 0.01 mM) [Yamazaki 2005]; 2-[(cyclohexanecarbonyl)amino]-N-[(2-naphthylmethyl)amino]ethyl-benzothiazole-6-carboxamide (49% inhibition at 0.01 mM) [Yamazaki 2005]; 2-[(cyclohexylcarbonyl)amino]-N-[3-[(naphthalen-2-ylmethyl)amino]propyl]-1,3-benzothiazole-6-carboxamide (61% inhibition at 0.01 mM) [Yamazaki 2005]; 2-[(cyclohexylcarbonyl)amino]-N-[4-[(naphthalen-2-ylmethyl)amino]butyl]-1,3-benzothiazole-6-carboxamide (43% inhibition at 0.01 mM) [Yamazaki 2005]; 2-[(cyclohexylcarbonyl)amino]-N-[5-[(naphthalen-2-ylmethyl)amino]pentyl]-1,3-benzothiazole-6-carboxamide (46% inhibition at 0.01 mM) [Yamazaki 2005]; 2-[(cyclopentylcarbonyl)amino]-N-[2-[(naphthalen-2-ylmethyl)amino]ethyl]-1,3-benzothiazole-6-carboxamide (32% inhibition at 0.01 mM) [Yamazaki 2005]; 2-[[(2,5-dimethoxyphenyl)carbonyl]amino]-N-[2-[(naphthalen-2-ylmethyl)amino]ethyl]-1,3-benzothiazole-6-carboxamide (71% inhibition at 0.01 mM) [Yamazaki 2005]; 2-[[(2-chloropyridin-3-yl)carbonyl]amino]-N-[2-[(naphthalen-2-ylmethyl)amino]ethyl]-1,3-benzothiazole-6-carboxamide (16% inhibition at 0.01 mM) [Yamazaki 2005]; 2-[[(3,4-dichlorophenyl)carbonyl]amino]-N-[2-[(naphthalen-2-ylmethyl)amino]ethyl]-1,3-benzothiazole-6-carboxamide (22% inhibition at 0.01 mM) [Yamazaki 2005]; 2-[[(4-chlorophenyl)carbonyl]amino]-N-[2-[(naphthalen-2-ylmethyl)amino]ethyl]-1,3-benzothiazole-6-carboxamide (8% inhibition at 0.01 mM) [Yamazaki 2005]; N-(6-[[N-(naphthalen-2-ylmethyl)-b-alanyl]amino]-1,3-benzothiazol-2-yl)cyclohexanecarboxamide (32% inhibition at 0.01 mM) [Yamazaki 2005]; N-(6-[[N-(naphthalen-2-ylmethyl)glycyl]amino]-1,3-benzothiazol-2-yl)cyclohexanecarboxamide (8% inhibition at 0.01 mM) [Yamazaki 2005]; N-[2-[(naphthalen-2-ylmethyl)amino]ethyl]-2-(propanoylamino)-1,3-benzothiazole-6-carboxamide (4% inhibition at 0.01 mM) [Yamazaki 2005]; N-[2-[(naphthalen-2-ylmethyl)amino]ethyl]-2-([[4-(trifluoromethyl)phenyl]carbonyl]amino)-1,3-benzothiazole-6-carboxamide (1% inhibition at 0.01 mM) [Yamazaki 2005]
Inhibitors (-) in Homo sapiens: N-[2-[(naphthalen-2-ylmethyl)amino]ethyl]-2-[(phenylcarbonyl)amino]-1,3-benzothiazole-6-carboxamide (32% inhibition at 0.01 mM) [Yamazaki 2005]; N-[2-[(naphthalen-2-ylmethyl)amino]ethyl]-2-[(pyrazin-2-ylcarbonyl)amino]-1,3-benzothiazole-6-carboxamide (11% inhibition at 0.01 mM) [Yamazaki 2005]; N-[2-[(naphthalen-2-ylmethyl)amino]ethyl]-2-[(pyridin-2-ylcarbonyl)amino]-1,3-benzothiazole-6-carboxamide (37% inhibition at 0.01 mM) [Yamazaki 2005]; N-[6-([3-[(naphthalen-2-ylmethyl)amino]azetidin-1-yl]carbonyl)-1,3-benzothiazol-2-yl]cyclohexanecarboxamide (14% inhibition at 0.01 mM) [Yamazaki 2005]; N-[6-([3-[(naphthalen-2-ylmethyl)amino]piperidin-1-yl]carbonyl)-1,3-benzothiazol-2-yl]cyclohexanecarboxamide (27% inhibition at 0.01 mM) [Yamazaki 2005]; N-[6-([3-[(naphthalen-2-ylmethyl)amino]pyrrolidin-1-yl]carbonyl)-1,3-benzothiazol-2-yl]cyclohexanecarboxamide (36% inhibition at 0.01 mM) [Yamazaki 2005]; N-[6-([4-[(naphthalen-2-ylmethyl)amino]piperidin-1-yl]carbonyl)-1,3-benzothiazol-2-yl]cyclohexanecarboxamide (27% inhibition at 0.01 mM) [Yamazaki 2005]; N-[6-[(4-[[(naphthalen-2-ylmethyl)amino]methyl]piperidin-1-yl)carbonyl]-1,3-benzothiazol-2-yl]cyclohexanecarboxamide (32% inhibition at 0.01 mM) [Yamazaki 2005]; 1,12-dodecanedicarboxylic acid (IC50 above 100 mM) [Selvakumar 2007b]; 1,3-dimyristoylglycerol (IC50 above 100 mM) [Selvakumar 2007b]; 1-myristoyl-rac-glycerol (IC50 in the range 1-100 mM) [Selvakumar 2007b]; 1-Tetradecanal (IC50 in the range 1-100 mM) [Selvakumar 2007b]; 1-Tetradecanol (IC50 above 100 mM) [Selvakumar 2007b]; 2-dodecylglycidoyl-S-CoA (IC50 below 1 mM) [Selvakumar 2007b]; 3-tetradecyn-1-ol (IC50 above 100 mM) [Selvakumar 2007b]; enolase [Selvakumar 2007b]; lauric acid (IC50 below 1 mM) [Selvakumar 2007b]; myristelaidic acid (IC50 below 1 mM) [Selvakumar 2007b]; myristic acid (IC50 in the range 1-100 mM) [Selvakumar 2007b]; myristoleic acid (IC50 below 1 mM) [Selvakumar 2007b]; N(2-S-CoA-tetradecanoyl)glycinamide (IC50 below 1 mM) [Selvakumar 2007b]; palmitic acid (IC50 in the range 1-100 mM) [Selvakumar 2007b]; S-(2-bromotetradecanoyl)-CoA (IC50 below 1 mM) [Selvakumar 2007b]; S-(2-ketopentadecyl)-CoA (IC50: 0.00006 mM) [Selvakumar 2007b]; tetradecyl trimethylammonium bromide (IC50 above 100 mM) [Selvakumar 2007b]; tetradecyl triphenylphosphonium bromide (IC50 above 100 mM) [Selvakumar 2007b]; HIV1 Nef protein N-terminal peptide (Nef peptide acts as a competitive inhibitor for the myristoylation of Gag; Nef peptide acts as a competitive inhibitor for the myristoylation of Gag) [Seaton 2008]
Inhibitors (-) in Homo sapiens: heat shock cognate protein 70 (involved in NMT1 regulation, overview) [Shrivastav 2008]; 2,6-dichloro-4-[2-(piperazin-1-yl)pyridin-4-yl]-N-(1,3,5-trimethyl-1H-pyrazol-4-yl)benzenesulfonamide [Goncalves 2012a]; N-(11-aminoundecanoyl)-L-seryl-N-(2-cyclohexylethyl)-L-lysinamide [Goncalves 2012a]; DDD85646 [Brand 2012, Corbic Ramljak 2018]; (3R)-3-amino-4-(4-chlorophenyl)-1-[(3R,4S)-3-(hydroxymethyl)-4-(4-methoxyphenyl)pyrrolidin-1-yl]butan-1-one [Bell 2012]; (3R)-3-amino-4-(4-chlorophenyl)-1-[(3S,4R)-3-(4-chlorophenyl)-4-(hydroxymethyl)pyrrolidin-1-yl]butan-1-one [Bell 2012]; 1-(5-chloro-2-[[2-(dimethylamino)ethyl]amino]pyrimidin-4-yl)-N-(2,4-difluorobenzyl)azetidine-3-carboxamide [Bell 2012]; 1-(5-chloro-2-[[2-(dimethylamino)ethyl]amino]pyrimidin-4-yl)-N-[(5-methylpyrazin-2-yl)methyl]azetidine-3-carboxamide [Bell 2012]; 2-(4-fluorophenyl)-N-[3-(piperidin-4-yl)-1H-indol-5-yl]acetamide [Bell 2012]; 3-(methyl[6-methyl-2-[methyl(1-methylpiperidin-4-yl)amino]thieno[3,2-d]pyrimidin-4-yl]amino)propanenitrile [Bell 2012]; 5-chloro-2-[[4-(3,5-difluorophenyl)piperidin-1-yl]methyl]-1-methyl-1H-benzimidazole [Bell 2012]; development of specific anti-protozoan inhibitors against NMT, specificity over the human isozymes, component screening, structure-activity relationships, overview; development of specific anti-protozoan inhibitors against NMT, specificity over the human isozymes, component screening, structure-activity relationships, overview [Bell 2012]; N,N-dimethyl-1-[5-(2-methylphenyl)-1H-indazol-3-yl]methanamine [Bell 2012]; N-[(3R)-1-(N-methylglycyl)pyrrolidin-3-yl]-2-(trifluoromethyl)benzamide [Bell 2012]; N-[[3'-(6,7-dihydro[1,3]thiazolo[5,4-c]pyridin-5(4H)-ylmethyl)biphenyl-3-yl]methyl]-2-(pyridin-3-yl)ethanamine [Bell 2012]; N-(10-aminodecanoyl)-L-seryl-N-(2-cyclohexylethyl)-L-lysinamide (peptidomimetic inhibitor) [Olaleye 2014]; 4-[(2-[5-[(1,3,5-trimethyl-1H-pyrazol-4-yl)methyl]-1,3,4-oxadiazol-2-yl]-1-benzothiophen-3-yl)oxy]piperidine (selective and high affinity Plasmodium falciparum inhibitor, pKi value for human enzyme 7.22) [Garcia 2020]; 2D and 3D quantitative structure-activity relationship (QSAR) studies on a series of benzothiophene derivatives as Plasmodium falciparum NMT and human NMT inhibitors. The polar interactions (electrostatic and hydrogen-bonding properties) as the major molecular features that affected the inhibitory activity and selectivity [Garcia 2020]; ethyl 4-(ethylsulfanyl)-6-([6-[(piperidin-4-yl)amino]pyridin-3-yl]methoxy)quinoline-3-carboxylate [Goncalves 2017]
Inhibitors (-) in Homo sapiens: ethyl 4-(ethylsulfanyl)-6-[(6-[[(3R)-pyrrolidin-3-yl]amino]pyridin-3-yl)methoxy]quinoline-3-carboxylate [Goncalves 2017]; ethyl 4-(ethylsulfanyl)-6-[[6-(piperazin-1-yl)pyridin-3-yl]methoxy]quinoline-3-carboxylate [Goncalves 2017]; ethyl 4-[(2-cyanoethyl)sulfanyl]-6-[[6-(piperazin-1-yl)pyridin-3-yl]methoxy]quinoline-3-carboxylate [Goncalves 2017]; ethyl 6-(benzyloxy)-4-(ethylsulfanyl)quinoline-3-carboxylate [Goncalves 2017]; ethyl 6-([6-[(2-aminoethyl)amino]pyridin-3-yl]methoxy)-4-(ethylsulfanyl)quinoline-3-carboxylate [Goncalves 2017]; ethyl 6-([6-[(3-aminopropyl)amino]pyridin-3-yl]methoxy)-4-(ethylsulfanyl)quinoline-3-carboxylate [Goncalves 2017]
Ki in Homo sapiens: competitive inhibition kinetics of HIV1 Gag and Nef protein N-terminal peptides, overview [Seaton 2008]; 0.000008 mM for ethyl 6-([6-[(3-aminopropyl)amino]pyridin-3-yl]methoxy)-4-(ethylsulfanyl)quinoline-3-carboxylate (pH not specified in the publication, temperature not specified in the publication) [Goncalves 2017]; 0.00004 mM for ethyl 4-(ethylsulfanyl)-6-[[6-(piperazin-1-yl)pyridin-3-yl]methoxy]quinoline-3-carboxylate (pH not specified in the publication, temperature not specified in the publication) [Goncalves 2017]; 0.00005 mM for ethyl 4-(ethylsulfanyl)-6-[(6-[[(3R)-pyrrolidin-3-yl]amino]pyridin-3-yl)methoxy]quinoline-3-carboxylate (pH not specified in the publication, temperature not specified in the publication) [Goncalves 2017]; 0.00005 mM for ethyl 6-([6-[(2-aminoethyl)amino]pyridin-3-yl]methoxy)-4-(ethylsulfanyl)quinoline-3-carboxylate (pH not specified in the publication, temperature not specified in the publication) [Goncalves 2017]; 0.00008 mM for ethyl 4-(ethylsulfanyl)-6-([6-[(piperidin-4-yl)amino]pyridin-3-yl]methoxy)quinoline-3-carboxylate (pH not specified in the publication, temperature not specified in the publication) [Goncalves 2017]; 0.0001 mM for ethyl 4-(ethylsulfanyl)-6-[[6-(piperazin-1-yl)pyridin-3-yl]methoxy]quinoline-3-carboxylate (pH not specified in the publication, temperature not specified in the publication) [Goncalves 2017]; 0.0001 mM for ethyl 6-([6-[(3-aminopropyl)amino]pyridin-3-yl]methoxy)-4-(ethylsulfanyl)quinoline-3-carboxylate (pH not specified in the publication, temperature not specified in the publication) [Goncalves 2017]; 0.00037 mM for ethyl 4-(ethylsulfanyl)-6-[(6-[[(3R)-pyrrolidin-3-yl]amino]pyridin-3-yl)methoxy]quinoline-3-carboxylate (pH not specified in the publication, temperature not specified in the publication) [Goncalves 2017]; 0.00037 mM for ethyl 4-[(2-cyanoethyl)sulfanyl]-6-[[6-(piperazin-1-yl)pyridin-3-yl]methoxy]quinoline-3-carboxylate (pH not specified in the publication, temperature not specified in the publication) [Goncalves 2017]; 0.00041 mM for ethyl 6-([6-[(2-aminoethyl)amino]pyridin-3-yl]methoxy)-4-(ethylsulfanyl)quinoline-3-carboxylate (pH not specified in the publication, temperature not specified in the publication) [Goncalves 2017]; 0.00069 mM for ethyl 4-(ethylsulfanyl)-6-([6-[(piperidin-4-yl)amino]pyridin-3-yl]methoxy)quinoline-3-carboxylate (pH not specified in the publication, temperature not specified in the publication) [Goncalves 2017]; 0.00135 mM for ethyl 4-[(2-cyanoethyl)sulfanyl]-6-[[6-(piperazin-1-yl)pyridin-3-yl]methoxy]quinoline-3-carboxylate (pH not specified in the publication, temperature not specified in the publication) [Goncalves 2017]
Ki in Homo sapiens: 0.00156 mM for ethyl 6-(benzyloxy)-4-(ethylsulfanyl)quinoline-3-carboxylate (pH not specified in the publication, temperature not specified in the publication) [Goncalves 2017]; 0.00423 mM for ethyl 6-(benzyloxy)-4-(ethylsulfanyl)quinoline-3-carboxylate (pH not specified in the publication, temperature not specified in the publication) [Goncalves 2017]
IC50 in Homo sapiens: 0.00006 mM for S-(2-ketopentadecyl)-CoA (IC50: 0.00006 mM) [Selvakumar 2007b]; 1 mM for lauric acid (IC50 below 1 mM) [Selvakumar 2007b]; 1 mM for myristoleic acid (IC50 below 1 mM) [Selvakumar 2007b]; 1 mM for myristelaidic acid (IC50 below 1 mM) [Selvakumar 2007b]; 1 mM for S-(2-bromotetradecanoyl)-CoA (IC50 below 1 mM) [Selvakumar 2007b]; 1 mM for N(2-S-CoA-tetradecanoyl)glycinamide (IC50 below 1 mM) [Selvakumar 2007b]; 1 mM for 2-dodecylglycidoyl-S-CoA (IC50 below 1 mM) [Selvakumar 2007b]; 1-100 mM for palmitic acid (IC50 in the range 1-100 mM) [Selvakumar 2007b]; 1-100 mM for myristic acid (IC50 in the range 1-100 mM) [Selvakumar 2007b]; 1-100 mM for 1-Tetradecanal (IC50 in the range 1-100 mM) [Selvakumar 2007b]; 1-100 mM for 1-myristoyl-rac-glycerol (IC50 in the range 1-100 mM) [Selvakumar 2007b]; 100 mM for 1-Tetradecanol (IC50 above 100 mM) [Selvakumar 2007b]; 100 mM for tetradecyl trimethylammonium bromide (IC50 above 100 mM) [Selvakumar 2007b]; 100 mM for 3-tetradecyn-1-ol (IC50 above 100 mM) [Selvakumar 2007b]; 100 mM for 1,12-dodecanedicarboxylic acid (IC50 above 100 mM) [Selvakumar 2007b]; 100 mM for 1,3-dimyristoylglycerol (IC50 above 100 mM) [Selvakumar 2007b]; 100 mM for tetradecyl triphenylphosphonium bromide (IC50 above 100 mM) [Selvakumar 2007b]; 0.0000137 mM for 2,6-dichloro-4-[2-(piperazin-1-yl)pyridin-4-yl]-N-(1,3,5-trimethyl-1H-pyrazol-4-yl)benzenesulfonamide (pH 7.9-8.0, 25°C, isozyme NMT1) [Goncalves 2012a]; 0.0000144 mM for 2,6-dichloro-4-[2-(piperazin-1-yl)pyridin-4-yl]-N-(1,3,5-trimethyl-1H-pyrazol-4-yl)benzenesulfonamide (pH 7.9-8.0, 25°C, isozyme NMT2) [Goncalves 2012a]; 0.000349 mM for N-(11-aminoundecanoyl)-L-seryl-N-(2-cyclohexylethyl)-L-lysinamide (pH 7.9-8.0, 25°C, isozyme NMT1) [Goncalves 2012a]; 0.000513 mM for N-(11-aminoundecanoyl)-L-seryl-N-(2-cyclohexylethyl)-L-lysinamide (pH 7.9-8.0, 25°C, isozyme NMT2) [Goncalves 2012a]; IC50 values of different inhibitors, overview [Bell 2012]; 0.00006 mM for N-(10-aminodecanoyl)-L-seryl-N-(2-cyclohexylethyl)-L-lysinamide (pH not specified in the publication, temperature not specified in the publication) [Olaleye 2014]

References:
[Duronio 1992] Duronio, R.J.; Read, S.I.; Gordon, J.I. Mutations of human myristoyl-CoA:protein N-myristoyltransferase cause temperature-sensitive myristic acid auxotrophy in Saccharomyces cerevisiae (1992), Proc. Natl. Acad. Sci. USA, 89, 4129-4133.
[Raju 1996] Raju, R.V.S.; Datla, R.S.S.; Sharma, R.K. Expression of human N-myristoyltransferase in Escherichia coli. Comparison with N-myristoyltransferases expressed in different tissues (1996), Mol. Cell. Biochem., 155, 69-76.
[McIlhinney 1996] McIlhinney, R.A.J.; McGlone, K. Immunocytochemical characterization and subcellular localization of human myristoyl-CoA: protein N-myristoyltransferase in HeLa cells (1996), Exp. Cell Res., 223, 348-356.
[Young 1997] Young, K.; Egerton, M.; Camble, R.; White, A.; McIlhinney, R.A.J. Immunochemical characterization of human N-myristoyltransferase: evidence for more than one form of the enzyme (1997), Biochem. Soc. Trans., 25, S631.
[Giang 1998] Giang, D.K.; Cravatt, B.F. A second mammalian N-myristoyltransferase (1998), J. Biol. Chem., 273, 6595-6598.
[Raju 1998c] Raju, R.V.S.; Datla, R.S.S.; Warrington, R.C.; Sharma, R.K. Effects of L-histidine and its structural analogs on human N-myristoyltransferase activity and importance of EEVEH amino acid sequence for enzyme activity (1998), Biochemistry, 37, 14928-14936.
[McIlhinney 1998] McIlhinney, R.A.; Young, K.; Egerton, M.; Camble, R.; White, A.; Soloviev, M. Characterization of human and rat brain myristoyl-CoA:protein N-myristoyltransferase: evidence for an alternative splice variant of the enzyme (1998), Biochem. J., 333, 491-495.
[Pasha 2002] Pasha, M.K.; Dimmock, J.R.; Hollenberg, M.D.; Sharma, R.K. Enhanced activity of human N-myristoyltransferase by dimethyl sulfoxide and related solvents in the presence of serine/threonine-containing peptide substrates (2002), Biochem. Pharmacol., 64, 1461-1467.
[Selvakumar 2004] Selvakumar, P.; Lakshmikuttyamma, A.; Lawman, Z.; Bonham, K.; Dimmock, J.R.; Sharma, R.K. Expression of methionine aminopeptidase 2,N-myristoyltransferase, and N-myristoyltransferase inhibitor protein 71 in HT29 (2004), Biochem. Biophys. Res. Commun., 322, 1012-1017.
[Hill 2005] Hill, B.T.; Skowronski, J. Human N-myristoyltransferases form stable complexes with lentiviral nef and other viral and cellular substrate proteins (2005), J. Virol., 79, 1133-1141.
[Ma 2003] Ma, H.H.; Yang, L.; Yang, X.Y.; Xu, Z.P.; Li, B.L. Bacterial expression, purification, and in vitro N-myristoylation of fusion hepatitis B virus preS1 with the native-type N-terminus (2003), Protein Expr. Purif., 27, 49-54.
[Selvakumar 2005] Selvakumar, P.; Lakshmikuttyamma, A.; Charavaryamath, C.; Singh, B.; Tuchek, J.; Sharma, R.K. Expression of myristoyltransferase and its interacting proteins in epilepsy (2005), Biochem. Biophys. Res. Commun., 335, 1132-1139.
[Breuer 2006] Breuer, S.; Gerlach, H.; Kolaric, B.; Urbanke, C.; Opitz, N.; Geyer, M. Biochemical indication for myristoylation-dependent conformational changes in HIV-1 Nef (2006), Biochemistry, 45, 2339-2349.
[Yamazaki 2005] Yamazaki, K.; Kaneko, Y.; Suwa, K.; Ebara, S.; Nakazawa, K.; Yasuno, K. Synthesis of potent and selective inhibitors of Candida albicans N-myristoyltransferase based on the benzothiazole structure (2005), Bioorg. Med. Chem., 13, 2509-2522.
[Selvakumar 2006a] Selvakumar, P.; Sharma, R.K. Phosphorylation and dephosphorylation of human myristoyltransferase type 1 (2006), Can. J. Physiol. Pharmacol., 84, 707-712.
[Selvakumar 2006b] Selvakumar, P.; Smith-Winsor, E.; Bonham, K.; Sharma, R.K. N-Myristoyltransferase 2 expression in human colon cancer: Cross-talk between the calpain and caspase system (2006), FEBS Lett., 580, 2021-2026.
[Selvakumar 2007a] Selvakumar, P.; Sharma, R.K. Role of calpain and caspase system in the regulation of N-myristoyltransferase in human colon cancer (Review) (2007), Int. J. Mol. Med., 19, 823-827.
[Ducker 2005] Ducker, C.E.; Upson, J.J.; French, K.J.; Smith, C.D. Two N-myristoyltransferase isozymes play unique roles in protein myristoylation, proliferation, and apoptosis (2005), Mol. Cancer Res., 3, 463-476.
[Lu 2005] Lu, Y.; Selvakumar, P.; Ali, K.; Shrivastav, A.; Bajaj, G.; Resch, L.; Griebel, R.; Fourney, D.; Meguro, K.; Sharma, R.K. Expression of N-myristoyltransferase in human brain tumors (2005), Neurochem. Res., 30, 9-13.
[Selvakumar 2007b] Selvakumar, P.; Lakshmikuttyamma, A.; Shrivastav, A.; Das, S.B.; Dimmock, J.R.; Sharma, R.K. Potential role of N-myristoyltransferase in cancer (2007), Prog. Lipid Res., 46, 1-36.
[Seaton 2008] Seaton, K.; Smith, C. N-Myristoyltransferase isozymes exhibit differential specificity for human immunodeficiency virus type 1 Gag and Nef (2008), J. Gen. Virol., 89, 288-296.
[Shrivastav 2008] Shrivastav, A.; Varma, S.; Lawman, Z.; Yang, S.H.; Ritchie, S.A.; Bonham, K.; Singh, S.M.; Saxena, A.; Sharma, R.K. Requirement of N-myristoyltransferase 1 in the development of monocytic lineage (2008), J. Immunol., 180, 1019-1028.
[Lakshmikuttyamma 2008] Lakshmikuttyamma, A.; Selvakumar, P.; Tuchek, J.; Sharma, R. Myristoyltransferase and calcineurin: novel molecular therapeutic target for epilepsy (2008), Prog. Neurobiol., 84, 77-84.
[Goncalves 2012a] Goncalves, V.; Brannigan, J.A.; Thinon, E.; Olaleye, T.O.; Serwa, R.; Lanzarone, S.; Wilkinson, A.J.; Tate, E.W.; Leatherbarrow, R.J. A fluorescence-based assay for N-myristoyltransferase activity (2012), Anal. Biochem., 421, 342-344.
[Morgan 2011] Morgan, C.R.; Miglionico, B.V.; Engen, J.R. Effects of HIV-1 Nef on human N-myristoyltransferase 1 (2011), Biochemistry, 50, 3394-3403.
[Kumar 2011] Kumar, S.; Singh, B.; Dimmock, J.R.; Sharma, R.K. N-myristoyltransferase in the leukocytic development processes (2011), Cell Tissue Res., 345, 203-211.
[Brand 2012] Brand, S.; Cleghorn, L.A.; McElroy, S.P.; Robinson, D.A.; Smith, V.C.; Hallyburton, I.; Harrison, J.R.; Norcross, N.R.; Spinks, D.; Bayliss, T.; Norval, S.; Stojanovski, L.; Torrie, L.S.; Frearson, J.A.; Brenk, R.; Fairlamb, A.H.; Ferguson, M.A.; Read, K.D.; Wyatt, P.G.; Gilbert, I.H. Discovery of a novel class of orally active trypanocidal N-myristoyltransferase inhibitors (2012), J. Med. Chem., 55, 140-152.
[Bell 2012] Bell, A.S.; Mills, J.E.; Williams, G.P.; Brannigan, J.A.; Wilkinson, A.J.; Parkinson, T.; Leatherbarrow, R.J.; Tate, E.W.; Holder, A.A.; Smith, D.F. Selective inhibitors of protozoan protein N-myristoyltransferases as starting points for tropical disease medicinal chemistry programs (2012), PLoS Negl. Trop. Dis., 6, e1625.
[Ohta 2015] Ohta, H.; Takamune, N.; Kishimoto, N.; Shoji, S.; Misumi, S. N-Myristoyltransferase 1 enhances human immunodeficiency virus replication through regulation of viral RNA expression level (2015), Biochem. Biophys. Res. Commun., 463, 988-993.
[Flamm 2016] Flamm, A.G.; Le Roux, A.L.; Mateos, B.; Diaz-Lobo, M.; Storch, B.; Breuker, K.; Konrat, R.; Pons, M.; Coudevylle, N. N-Lauroylation during the expression of recombinant N-myristoylated proteins: implications and solutions (2016), ChemBioChem, 17, 82-89.
[Perinpanayagam 2013] Perinpanayagam, M.; Beauchamp, E.; Martin, D.; Sim, J.; Yap, M.; Berthiaume, L. Regulation of co-and post-translational myristoylation of proteins during apoptosis: Interplay of N-myristoyltransferases and caspases (2013), FASEB J., 27, 811-821.
[Olaleye 2014] Olaleye, T.O.; Brannigan, J.A.; Roberts, S.M.; Leatherbarrow, R.J.; Wilkinson, A.J.; Tate, E.W. Peptidomimetic inhibitors of N-myristoyltransferase from human malaria and leishmaniasis parasites (2014), Org. Biomol. Chem., 12, 8132-8137.
[Kumar 2015] Kumar, S.; Sharma, R. N-terminal region of the catalytic domain of human N-myristoyltransferase 1 acts as an inhibitory module (2015), PLoS ONE, 10, e0127661.
[Garcia 2020] Garcia, M.; de Oliveira, A.; Bueno, R.; Nogueira, V.; de Souza, G.; Guido, R. QSAR studies on benzothiophene derivatives as Plasmodium falciparum N-myristoyltransferase inhibitors Molecular insights into affinity and selectivity (2020), Drug Dev. Res., 2020, 1-21 .
[Soupene 2016] Soupene, E.; Kao, J.; Cheng, D.; Wang, D.; Greninger, A.; Knudsen, G.; DeRisi, J.; Kuypers, F. Association of NMT2 with the acyl-CoA carrier ACBD6 protects the N-myristoyltransferase reaction from palmitoyl-CoA (2016), J. Lipid Res., 57, 288-298 .
[Goncalves 2017] Goncalves, V.; Brannigan, J.; Laporte, A.; Bell, A.; Roberts, S.; Wilkinson, A.; Leatherbarrow, R.; Tate, E. Structure-guided optimization of quinoline inhibitors of Plasmodium N-myristoyltransferase (2017), MedChemComm, 8, 191-197 .
[Dian 2020] Dian, C.; Perez-Dorado, I.; Riviere, F.; Asensio, T.; Legrand, P.; Ritzefeld, M.; Shen, M.; Cota, E.; Meinnel, T.; Tate, E.; Giglione, C. High-resolution snapshots of human N-myristoyltransferase in action illuminate a mechanism promoting N-terminal Lys and Gly myristoylation (2020), Nat. Commun., 11, 1132 .
[Corbic Ramljak 2018] Corbic Ramljak, I.; Stanger, J.; Real-Hohn, A.; Dreier, D.; Wimmer, L.; Redlberger-Fritz, M.; Fischl, W.; Klingel, K.; Mihovilovic, M.D.; Blaas, D.; Kowalski, H. Cellular N-myristoyltransferases play a crucial picornavirus genus-specific role in viral assembly, virion maturation, and infectivity (2018), PLoS Pathog., 14, e1007203 .
[Jacquier 2018] Jacquier, M.; Kuriakose, S.; Bhardwaj, A.; Zhang, Y.; Shrivastav, A.; Portet, S.; Varma Shrivastav, S. Investigation of novel regulation of N-myristoyltransferase by mammalian target of rapamycin in breast cancer cells (2018), Sci. Rep., 8, 12969 .